Class: enzyme

Ligands:
1. GSK690693 (inhibitor, inhibition; pKd 7.9; human; PMID 22037378)
2. staurosporine (inhibitor, inhibition; pIC50 7.5; human; PMID 21435888)

Target: protein kinase, cAMP-dependent, catalytic, beta subunit
Family: Protein kinase A (PKA) family
Genes: human PRKACB; mouse Prkacb; rat Prkacb